# syringate:tetrahydrofolate N-methyltransferase
KEGG reaction R09270

Equation:
Syringic acid + Tetrahydrofolate <=> 3-O-Methylgallate + 5-Methyltetrahydrofolate

Compounds:
* Tetrahydrofolate (C00101, C19H23N7O6)
* 5-Methyltetrahydrofolate (C00440, C20H25N7O6)
* 3-O-Methylgallate (C05616, C8H8O5)
* Syringic acid (C10833, C9H10O5)

Substrate-product pairs:
* Tetrahydrofolate / 5-Methyltetrahydrofolate (RC00113)
* 3-O-Methylgallate / Syringic acid (RC00392)

Pathways:
* Aminobenzoate degradation (map00627)
* Microbial metabolism in diverse environments (map01120)

Enzymes:
* (EC 2.1.1.-)

Orthologs:
* syringate O-demethylase (desA, K15064)

Comment:
* syringate O-demethylase, desA

Cross-references:
* RHEA: 59843
